Organism: Homo sapiens
Source: UniProt family, subfamily

Members (3):
- EIF4A1, EIF4A2, EIF4A3

Category: eIF4A